MNXR150873: (6E,10E)-geranyllinalool,[reduced NADPH---hemoprotein reductase]:oxygen oxidoreductase

Reaction: (3E,7E)-4,8,12-trimethyltrideca 1,3,7,11-tetraene + but-3-en-2-one + [Oxidized NADPH---hemoprotein reductase] + 2 H2O = [Reduced NADPH---hemoprotein reductase] + O2 + (6E,10E)-geranyllinalool
Not balanced or not checked.
Compounds:
- (3E,7E)-4,8,12-trimethyltrideca 1,3,7,11-tetraene (MNXM1363402; chebi:74322), C16H26, charge 0, SMILES C=C/C=C(\C)CC/C=C(\C)CCC=C(C)C
- but-3-en-2-one (MNXM7139; chebi:48058), C4H6O, charge 0, SMILES C=CC(C)=O
- [Oxidized NADPH---hemoprotein reductase] (MNXM729103; keggC:C03161)
- H2O (WATER; mnx:WATER), H2O, charge 0, SMILES [H]O[H]
- [Reduced NADPH---hemoprotein reductase] (MNXM728239; keggC:C03024)
- O2 (MNXM735438; chebi:15379), O2, charge 0, SMILES O=O
- (6E,10E)-geranyllinalool (MNXM9468; chebi:74299), C20H34O, charge 0, SMILES C=CC(C)(O)CC/C=C(\C)CC/C=C(\C)CCC=C(C)C
EC numbers: 1.14.14.58 (trimethyltridecatetraene synthase)

The same reaction in each source database:
- KEGG R10562 ((6E,10E)-geranyllinalool,[reduced NADPH---hemoprotein reductase]:oxygen oxidoreductase): (E,E)-Geranyllinalool + [Reduced NADPH---hemoprotein reductase] + Oxygen <=> (E,E)-4,8,12-Trimethyltrideca-1,3,7,11-tetraene + But-3-en-2-one + [Oxidized NADPH---hemoprotein reductase] + 2 H2O
